Oxidative phosphorylation (PW000919, ec00190)

Organism: Escherichia coli K-12 MG1655
Source: ECMDB

Proteins:
ATP synthase epsilon chain (atpC, b3731, P0A6E6); ATP synthase gamma chain (atpG, b3733, P0ABA6); ATP synthase subunit a (atpB, b3738, P0AB98); ATP synthase subunit alpha (atpA, b3734, P0ABB0); ATP synthase subunit b (atpF, b3736, P0ABA0); ATP synthase subunit beta (atpD, b3732, P0ABB4); ATP synthase subunit c (atpE, b3737, P68699); ATP synthase subunit delta (atpH, b3735, P0ABA4); Cytochrome bd-I ubiquinol oxidase subunit X (cydX, b4515, P56100); Cytochrome bd-II oxidase subunit 1 (appC, b0978, P26459); Cytochrome bd-II oxidase subunit 2 (appB, b0979, P26458); Cytochrome d ubiquinol oxidase subunit 1 (cydA, b0733, P0ABJ9); Cytochrome d ubiquinol oxidase subunit 2 (cydB, b0734, P0ABK2); Cytochrome o ubiquinol oxidase protein cyoD (cyoD, b0429, P0ABJ6); Cytochrome o ubiquinol oxidase subunit 3 (cyoC, b0430, P0ABJ3); Flagellum-specific ATP synthase (fliI, b1941, P52612); Fumarate reductase flavoprotein subunit (frdA, b4154, P00363); Fumarate reductase iron-sulfur subunit (frdB, b4153, P0AC47); Inorganic pyrophosphatase (ppa, b4226, P0A7A9); NADH dehydrogenase (ndh, b1109, P00393); NADH-quinone oxidoreductase subunit A (nuoA, b2288, P0AFC3); NADH-quinone oxidoreductase subunit B (nuoB, b2287, P0AFC7); NADH-quinone oxidoreductase subunit C/D (nuoC, b2286, P33599); NADH-quinone oxidoreductase subunit E (nuoE, b2285, P0AFD1); NADH-quinone oxidoreductase subunit F (nuoF, b2284, P31979); NADH-quinone oxidoreductase subunit G (nuoG, b2283, P33602); NADH-quinone oxidoreductase subunit H (nuoH, b2282, P0AFD4); NADH-quinone oxidoreductase subunit I (nuoI, b2281, P0AFD6); NADH-quinone oxidoreductase subunit J (nuoJ, b2280, P0AFE0); NADH-quinone oxidoreductase subunit K (nuoK, b2279, P0AFE4); NADH-quinone oxidoreductase subunit L (nuoL, b2278, P33607); NADH-quinone oxidoreductase subunit M (nuoM, b2277, P0AFE8); NADH-quinone oxidoreductase subunit N (nuoN, b2276, P0AFF0); Polyphosphate kinase (ppk, b2501, P0A7B1); Protoheme IX farnesyltransferase (cyoE, b0428, P0AEA5); Succinate dehydrogenase cytochrome b556 subunit (sdhC, b0721, P69054); Succinate dehydrogenase flavoprotein subunit (sdhA, b0723, P0AC41); Succinate dehydrogenase hydrophobic membrane anchor subunit (sdhD, b0722, P0AC44); Succinate dehydrogenase iron-sulfur subunit (sdhB, b0724, P07014); Ubiquinol oxidase subunit 1 (cyoB, b0431, P0ABI8); Ubiquinol oxidase subunit 2 (cyoA, b0432, P0ABJ1)

Metabolites:
ADP; Adenosine triphosphate; Copper; FAD; Flavin Mononucleotide; Fumaric acid; Heme D; Heme O; Hydrogen ion; Hydroquinone; NAD; NADH; Oxygen; Phosphate; Polyphosphate; Pyrophosphate; Quinone; Succinic acid; Triphosphate; Ubiquinol-1; Ubiquinol-8; Ubiquinone-1; Water; ferroheme b

Reactions of these enzymes among the pathway's metabolites:
1. Adenosine diphosphate + Phosphate + 4 Hydrogen ion + ADP <=> Water + 3 Hydrogen ion + Adenosine triphosphate; enzyme: ATP synthase epsilon chain (atpC), ATP synthase gamma chain (atpG), ATP synthase subunit a (atpB), ATP synthase subunit alpha (atpA), ATP synthase subunit b (atpF), ATP synthase subunit beta (atpD), ATP synthase subunit c (atpE), ATP synthase subunit delta (atpH)
2. Adenosine diphosphate + Phosphate + 4 Hydrogen Ion <=> Water + 3 Hydrogen Ion + Adenosine triphosphate; enzyme: ATP synthase epsilon chain (atpC), ATP synthase gamma chain (atpG), ATP synthase subunit a (atpB), ATP synthase subunit alpha (atpA), ATP synthase subunit b (atpF), ATP synthase subunit beta (atpD), ATP synthase subunit c (atpE), ATP synthase subunit delta (atpH)
3. NADH + Quinone => NAD + Hydroquinone (PMID 22102590); enzyme: NADH-quinone oxidoreductase subunit A (nuoA)
4. NADH + Ubiquinone-1 <=> NAD + Ubiquinol-8; enzyme: NADH-quinone oxidoreductase subunit B (nuoB), NADH-quinone oxidoreductase subunit C/D (nuoC), NADH-quinone oxidoreductase subunit E (nuoE), NADH-quinone oxidoreductase subunit F (nuoF), NADH-quinone oxidoreductase subunit G (nuoG), NADH-quinone oxidoreductase subunit H (nuoH), NADH-quinone oxidoreductase subunit I (nuoI), NADH-quinone oxidoreductase subunit J (nuoJ), NADH-quinone oxidoreductase subunit K (nuoK), NADH-quinone oxidoreductase subunit L (nuoL), NADH-quinone oxidoreductase subunit M (nuoM), NADH-quinone oxidoreductase subunit N (nuoN)
5. Succinic acid + Ubiquinone-1 => Ubiquinol-1 + Fumaric acid; enzyme: Succinate dehydrogenase cytochrome b556 subunit (sdhC), Succinate dehydrogenase flavoprotein subunit (sdhA), Succinate dehydrogenase hydrophobic membrane anchor subunit (sdhD), Succinate dehydrogenase iron-sulfur subunit (sdhB)